Pathway figure: Ferroptosis Mechanisms Involved in Hippocampal-Related Diseases
Paper: Ferroptosis Mechanisms Involved in Hippocampal-Related Diseases. Xintong Wang, et al. Int J Mol Sci. 2021 Sep;22(18):9902. PMC8472822, F1
Possible Homo sapiens genes, matched automatically to the figure's text: CP, STEAP3, CBS, HEY, NCOA4, KLHL27, GPX4, ADA, LPCAT3, ACSL4
Possible Mus musculus genes, matched automatically to the figure's text: Cp, Steap3, Cbs, Ncoa4, Ipp, Gpx4, Ada, Lpcat3, 106821731, Acsl4

Caption: Mechanism of ferroptosis. The regulatory pathways of ferroptosis are associated with lipid, amino acid, and iron metabolism. Firstly, iron homeostasis is a key part of iron metabolism, such as the regulation of iron intake (TFR1 and DMT1), iron export (FPN), iron storage (Ferrin), and mitochondria normal physiological processes. Secondly, multiple enzymes are involved in the regulation of lipid metabolism pathways, such as ACSL4, LPCAT3, and LOXs, which have effects on lipid regulation and ferroptosis. Thirdly, GPX4 is the key regulator of pathway of amino acid metabolism, which is regulated by multiple pathways, such as the system Xc-, sulfur transfer pathway, MVA pathway, and NADPH regulatory pathway. Fourth, the FSP1-CoQ10-NAD(P)H pathway exists as an independent parallel system that works cooperatively with GPX4 and glutathione to inhibit phospho-lipid peroxidation and ferroptosis. In addition, Nrf2 transcriptional targets are involved in regulating iron metabolism and lipid synthesis and metabolism, ultimately altering ferroptosis pro-cess. ACSL4: Acyl-CoA synthetase long-chain family member 4; CoQ10: coenzyme Q10; CP: ceruloplasmin; DMT1: divalent metal transporter 1; FPN: ferroportin; FSP1: ferroptosis suppressor protein 1; GPX4: glutathione peroxidase 4; LPCAT3: lysophosphatidylcholine acyltransferase 3; LOXs: lipoxygenases; MVA pathway: mevalonate pathway; Nrf2: nuclear factor erythroid 2-related factor 2; TFR1: transferrin receptor 1.
